11beta,17alpha,21-Trihydroxypregnenolone (cpd03269) in ModelSEED biochemistry

formula C21H32O5, charge 0, mass 364.0; SMILES C[C@]12CC[C@H](O)CC1=CC[C@@H]1[C@@H]2[C@@H](O)C[C@@]2(C)[C@H]1CC[C@]2(O)C(=O)CO; InChIKey HAFVWTUQBYRPOB-HCMGWXKDSA-N

KEGG C05489

Formed in:
- NADH + H+ + Cortisol <=> NAD + 11beta,17alpha,21-Trihydroxypregnenolone (rxn02038, EC 1.1.1.145, 5.3.3.1)
- NADPH + H+ + Cortisol <=> NADP + 11beta,17alpha,21-Trihydroxypregnenolone (rxn02040, EC 1.1.1.145, 5.3.3.1)
- NADPH + O2 + H+ + 17alpha,21-Dihydroxypregnenolone => H2O + NADP + 11beta,17alpha,21-Trihydroxypregnenolone (rxn03318, EC 1.14.15.4)
- O2 + 2 H+ + 17alpha,21-Dihydroxypregnenolone + Reducedferredoxin <=> H2O + 11beta,17alpha,21-Trihydroxypregnenolone + Oxidizedferredoxin (rxn12002, EC 1.14.15.4)